Organism: Haloarcula marismortui (strain ATCC 43049 / DSM 3752 / JCM 8966 / VKM B-1809) (Halobacterium marismortui)

Member: 2-succinyl-5-enolpyruvyl-6-hydroxy-3-cyclohexene-1-carboxylate synthase, gene menD (rrnAC0838), UniProt Q5V3T2, EC 2.2.1.9
  isochorismate + 2-oxoglutarate + H(+) = 5-enolpyruvoyl-6-hydroxy-2-succinyl-cyclohex-3-ene-1-carboxylate + CO2 [RHEA:25593]
  Cofactors: Mg(2+), Mn(2+), thiamine diphosphate
  Function: Catalyzes the thiamine diphosphate-dependent decarboxylation of 2-oxoglutarate and the subsequent addition of the resulting succinic semialdehyde-thiamine pyrophosphate anion to isochorismate to yield 2-succinyl-5-enolpyruvyl-6-hydroxy-3-cyclohexene-1-carboxylate (SEPHCHC).
  Evidence for the pathway: by sequence model

Pathway: menaquinone biosynthesis (quinol/quinone metabolism) in Haloarcula marismortui (strain ATCC 43049 / DSM 3752 / JCM 8966 / VKM B-1809) (Halobacterium marismortui).
